# basic helix-loop-helix transcription factor family protein
KEGG ortholog K28357
Symbol: bHLH-LZ, ILR3, PYE

## Genes in model organisms
Arabidopsis thaliana (thale cress): bHLH115, bHLH121, bHLH34, PYE, bHLH104, bHLH11, ILR3
Oryza sativa japonica (Japanese rice): 4328080, 4329217, BHLH063, 4338978, 4343509, bHLH, 4344627, 4350864
